PI3K events in ERBB4 signaling

Organism: Homo sapiens
Source: Reactome R-HSA-1250342

The CYT1 isoforms of ERBB4 possess a C-tail tyrosine residue that, upon trans-autophosphorylation, serves as a docking site for the p85 alpha subunit of PI3K - PIK3R1 (Kaushansky et al. 2008, Cohen et al. 1996). Binding of PIK3R1 to CYT1 isoforms of ERBB4 is followed by recruitment of the p110 catalytic subunit of PI3K (PIK3CA), leading to assembly of an active PI3K complex that converts PIP2 to PIP3 and activates AKT signaling (Kainulainen et al. 2000).

Part of: Signaling by ERBB4

Steps in order:

Step 1: Binding of p85 subunit of PI3K (PIK3R1) to p-ERBB4cyt1 homodimers
Inputs: p-ERBB4cyt1 homodimers [plasma membrane] + PIK3CA:PIK3R1 [cytosol]
Outputs: PI3K:p-ERBB4cyt1 [plasma membrane]
p85 subunit of PI3K (PIK3R1) directly binds to phosphorylated ERBB4 CYT1 homodimers through docking tyrosine residues on either ERBB4 JM A CYT1 (tyrosine Y1056) or ERBB4 JM B CYT1 (tyrosine Y1046) isoform (Cohen et al. 1996, Kainulainen et al. 2000, Kaushansky et al. 2008).
Where:
  p-ERBB4cyt1 homodimers = any of p-ERBB4jmAcyt1, p-ERBB4jmBcyt1
  p-ERBB4jmAcyt1 = complex of 2 NRGs/EGF-like ligands:P-ERBB4jmAcyt1
  NRGs/EGF-like ligands:P-ERBB4jmAcyt1 = complex of NRGs/EGF-like ligands, p-ERBB4 JM-A CYT-1
  NRGs/EGF-like ligands = any of EGF-like growth factors, NRG1/2/3/4
  EGF-like growth factors = any of BTC(32-111), EREG(63-108), HBEGF(63-148)
  NRG1/2/3/4 = any of NRG1, NRG4, NRG2, NRG3
  p-ERBB4 JM-A CYT-1: with O4'-phospho-L-tyrosine at 1056, O4'-phospho-L-tyrosine at 1188, O4'-phospho-L-tyrosine at 1242
  p-ERBB4jmBcyt1 = complex of 2 NRGs/EGF-like ligands:P-ERBB4jmBcyt1
  NRGs/EGF-like ligands:P-ERBB4jmBcyt1 = complex of NRGs/EGF-like ligands, p-ERBB4 JM-B CYT-1
  p-ERBB4 JM-B CYT-1: with O4'-phospho-L-tyrosine at 1046, O4'-phospho-L-tyrosine at 1178, O4'-phospho-L-tyrosine at 1232
  PIK3CA:PIK3R1 = complex of PIK3CA, PIK3R1
  PI3K:p-ERBB4cyt1 = complex of p-ERBB4cyt1 homodimers, PIK3CA:PIK3R1
Evidence (PubMed): 10722704, 8617750, 18721752
Follows, from another pathway: Trans-autophosphorylation of ERBB4 homodimers (in Signaling by ERBB4)
Followed by: step 2
Leads on, in another pathway, to: PI3K phosphorylates PIP2 to PIP3 (in PI3K/AKT Signaling)

Step 2: Conversion of PIP2 into PIP3 by PI3K bound to p-ERBB4cyt1 homodimers
Inputs: PIP2 [plasma membrane] + ATP [cytosol]
Outputs: PIP3 [plasma membrane] + ADP [cytosol]
Enzyme or catalyst: PI3K:p-ERBB4cyt1 [plasma membrane], 1-phosphatidylinositol-4,5-bisphosphate 3-kinase activity (EC 2.7.1.153)
Activated PI3K bound to phosphorylated ERBB4 CYT-1 homodimers converts PIP2 into PIP3, which leads to activation of AKT signaling (Kainulainen et al. 2000).
Where:
  PIP2 = 1-phosphatidyl-1D-myo-inositol 4,5-bisphosphate(5-)
  PIP3 = 1-phosphatidyl-1D-myo-inositol 3,4,5-trisphosphate(7-)
Evidence (PubMed): 10722704

Participating genes (10): BTC, ERBB4, EREG, HBEGF, NRG1, NRG2, NRG3, NRG4, PIK3CA, PIK3R1